RHEA:42560: mitochondrial tRNA pseudouridine(27/28) synthase

Enzyme classification: EC 5.4.99.44, mitochondrial tRNA pseudouridine(27/28) synthase
Equation: uridine(27/28) in mitochondrial tRNA = pseudouridine(27/28) in mitochondrial tRNA
Left side:
- uridine(27/28) in mitochondrial tRNA: GENERIC:10115; reactive part UMP residue (CHEBI:65315, position 27); reactive part UMP residue (CHEBI:65315, position 28)
Right side:
- pseudouridine(27/28) in mitochondrial tRNA: GENERIC:10116; reactive part psi-uridine residue (CHEBI:65314, position 27); reactive part psi-uridine residue (CHEBI:65314, position 28)
Reaction SMILES (left to right): *O[C@H]1[C@@H](O)[C@H](N2C=CC(=O)NC2=O)O[C@@H]1COP(*)(=O)[O-].*O[C@H]1[C@@H](O)[C@H](N2C=CC(=O)NC2=O)O[C@@H]1COP(*)(=O)[O-]>>*O[C@H]1[C@@H](O)[C@H](C2=CNC(=O)NC2=O)O[C@@H]1COP(*)(=O)[O-].*O[C@H]1[C@@H](O)[C@H](C2=CNC(=O)NC2=O)O[C@@H]1COP(*)(=O)[O-]
Status: approved, chemically balanced.
Gene Ontology function: GO:0160153 mitochondrial tRNA pseudouridine(27/28) synthase activity
Cross-references: MetaCyc RXN-12497
Specific form of: a uridine in tRNA = a pseudouridine in tRNA (RHEA:54572)

Enzymes curated in Swiss-Prot (1 proteins, 1 organisms):
- Saccharomyces cerevisiae (strain ATCC 204508 / S288c) (Baker's yeast): PUS2, tRNA pseudouridine(27/28) synthase (P53167; experimental; PMID:17684231)

Literature: PMID:17684231
